# CAV3
Type: protein
Organism: Homo sapiens
Identifier: P56539
Protein name: Caveolin-3

Curated causal relations that act on it:
- EP300 (Histone acetyltransferase p300) increases the expression of CAV3 by transcriptional regulation (indirect).
  Evidence (PMID 15199055; Chlorocebus aethiops, COS-1 cell): Furthermore, we show that the muscle carnitine palmitoyltransferase-1 and caveolin-3 promoters are directly regulated by ROR and coactivated by p300 and PGC-1. This study implicates RORs in the control of lipid homeostasis in skeletal muscle.
- PPARGC1A (Peroxisome proliferator-activated receptor gamma coactivator 1-alpha) increases the expression of CAV3 by transcriptional regulation (indirect).
  Evidence (PMID 15199055; Chlorocebus aethiops, COS-1 cell): Furthermore, we show that the muscle carnitine palmitoyltransferase-1 and caveolin-3 promoters are directly regulated by ROR and coactivated by p300 and PGC-1. This study implicates RORs in the control of lipid homeostasis in skeletal muscle.
- RORA (Nuclear receptor ROR-alpha) increases the expression of CAV3 by transcriptional regulation (indirect).
  Evidence (PMID 15199055; Mus musculus): Furthermore, we show that the muscle carnitine palmitoyltransferase-1 and caveolin-3 promoters are directly regulated by ROR and coactivated by p300 and PGC-1. This study implicates RORs in the control of lipid homeostasis in skeletal muscle.